The Nickel/cobalt Transporter (NicO) Family (TC 2.A.113)

Transporter Classification Database family. Class 2: Electrochemical Potential-driven Transporters; subclass 2.A: Porters (uniporters, symporters, antiporters). Superfamily: LysE Superfamily.

Homologues of the NicO family have differing predicted topologies: 6, 7 and 8 TMSs. One such homologue, RcnA (YohM) of E. coli (274 aas) has 6 putative TMSs in a 3+3 arrangement with a large hydrophilic loop between putative TMSs 3 and 4. This protein is believed to catalyze Co2+ and Ni2+ efflux (Marrero et al. 2007). Several homologues of RcnA (e.g., from Ralstonia solanacearum; CAD17703) have 7 putative TMSs (4+3). Still another homologue, UreH of Methanocaldococcus janaschii (TC# 2.A.113.1.4) has 6 putative TMSs in a more characteristic 3 + 3 TMS arrangement . The repeat unit of this family (within the LysE superfamily) may have a common orign with that in the NiCoT family (TC# 2.A.52) (within the TOG superfamily), having lost TMSs 1 and 4 in the 8 TMS TOG superfamily topology to give rise to a 3 TMS repeat unit. Thus, these two superfamilies may be related but different at the repeat unit level (M. Saier, unpublished observations).

The overall reaction catalyzed by proteins of the NicO family is probably:

[Ni2+ or Co2+] (in) [Ni2+ or Co2+] (out)